A microbial biotransformation rule
Aerobic Likelihood: Likely
EAWAG-BBD Reaction(s):
- cis-1,6-Dihydroxy-2,4-cyclohexadiene-1-carboxylic acid (O[C@H]1C=CC=C[C@]1(O)C([O-])=O) + NAD+ => Catechol (Oc1ccccc1O) + NADH + H+ + CO2; catalysed by cis-diol dehydrogenase (EC 1.3.1.25); reference: Jeffrey WH, Cuskey SM, Chapman PJ, Resnick S, Olsen RH. J Bacteriol (1992) 174(15): 4986-96.
- 1,2-Dihydroxy-3-methylcyclohexa-3,5-dienecarboxylate (CC1=CC=C[C@@](O)([C@H]1O)C([O-])=O) + NAD+ => 3-Methylcatechol (Cc1cccc(O)c1O) + NADH + H+ + CO2; catalysed by 1,2-dihydroxy-3-methyl-cyclohexa-3,5-diene-carboxylate dehydrogenase (EC 1.3.1.-); reference: Neidle E, Hartnett C, Ornston LN, Bairoch A, Rekik M, Harayama S. Eur J Biochem (1992) 204(1): 113-20.
- 1,2-Dihydroxy-6-methylcyclohexa-3,5-dienecarboxylate (CC1=CC=C[C@H](O)[C@@]1(O)C([O-])=O) + NAD+ => 3-Methylcatechol (Cc1cccc(O)c1O) + NADH + H+ + CO2; catalysed by 1,2-dihydroxy-6-methylcyclohexa-3,5-dienecarboxylate dehydrogenase (EC 1.3.1.68); reference: Higson FK, Focht DD. Appl Environ Microbiol (1992) 58(1): 194-200.
- 3-Fluorocyclohexadiene-cis,cis-1,2-diol-1-carboxylate (O[C@H]1C(F)=CC=C[C@]1(O)C([O-])=O) + NAD+ => 3-Fluorocatechol (Oc1cccc(F)c1O) + NADH + CO2; catalysed by cis-diol dehydrogenase (EC 1.3.1.25); reference: Schreiber A, Hellwig M, Dorn E, Reineke W, Knackmuss HJ. Appl Environ Microbiol (1980) 39(1): 58-67.
- 4-Fluorocyclohexadiene-cis,cis-1,2-diol-1-carboxylate (O[C@H]1C=C(F)C=C[C@]1(O)C([O-])=O) + NAD+ => 4-Fluorocatechol (Oc1ccc(F)cc1O) + NADH + CO2; catalysed by cis-diol dehydrogenase (EC 1.3.1.25); reference: Schreiber A, Hellwig M, Dorn E, Reineke W, Knackmuss HJ. Appl Environ Microbiol (1980) 39(1): 58-67.
- 5-Fluorocyclohexadiene-cis,cis-1,2-diol-1-carboxylate (O[C@H]1C=CC(F)=C[C@]1(O)C([O-])=O) + NAD+ => 4-Fluorocatechol (Oc1ccc(F)cc1O) + NADH + CO2; catalysed by cis-diol dehydrogenase (EC 1.3.1.25); reference: Schreiber A, Hellwig M, Dorn E, Reineke W, Knackmuss HJ. Appl Environ Microbiol (1980) 39(1): 58-67.
- 4-Hydro-3,4-dihydroxyisophthalate (OC1C=CC(=CC1(O)C([O-])=O)C([O-])=O) => 3,4-Dihydroxybenzoate (Oc1ccc(cc1O)C([O-])=O) + CO2 + H+ + 2e-; catalysed by 4-hydro-3,4-dihydroxyisophthalate dehydrogenase (EC 1.3.-.-); reference: Vamsee-Krishna C, Mohan Y, Phale PS. Appl Microbiol Biotechnol (2006) 72(6): 1263-9.
- 4-Methylcyclohexa-3,5-diene-1,2-cis-diol-1-carboxylic acid (CC1=C[C@H](O)[C@](O)(C=C1)C([O-])=O) + NAD(P)+ => 4-Methylcatechol (Cc1ccc(O)c(O)c1) + NAD(P)H + H+ + CO2; catalysed by 4-methylcyclohexa-3,5-diene-1,2-cis-diol-1-carboxylic acid dehydrogenase (EC 1.3.1.67); reference: Whited GM, McCombie WR, Kwart LD, Gibson DT. J Bacteriol (1986) 166(3): 1028-39.
- cis-3,4-Phenanthrenedihydrodiol-4-carboxylate (O[C@H]1C=Cc2ccc3ccccc3c2[C@]1(O)C([O-])=O) => 3,4-Dihydroxyphenanthrene (Oc1ccc2ccc3ccccc3c2c1O) + H+ + 2e- + CO2; catalysed by cis-3,4-phenanthrenedihydrodiol-4-carboxylate dehydrogenase (EC 1.3.-.-); reference: Rehmann K, Noll HP, Steinberg CE, Kettrup AA. Chemosphere (1998) 36(14): 2977-92.
- Terephthalate-1,2-cis-dihydrodiol (O[C@H]1C=C(C=C[C@]1(O)C([O-])=O)C([O-])=O) + NAD+ => 3,4-Dihydroxybenzoate (Oc1ccc(cc1O)C([O-])=O) + NADH + CO2; catalysed by terphthalate dihydrodiol dehydrogenase (EC 1.3.1.53); reference: Wang YZ, Zhou Y, Zylstra GJ. Environ Health Perspect (1995) 103 Suppl 5: 9-12.
Comments:
This rule is part of the ring decarboxylation and dioxygenation super rule.
Similarities:
bt0255: vic-Dihydrodihydroxyaromatic --> vic-Dihydroxyaromatic
Enzymes whose known reactions match this rule in silico (enviLink): cis-3,4-phenanthrenedihydrodiol-4-carboxylate dehydrogenase (EC 1.3.-.-);  (EC 1.3.1.-); 1,6-dihydroxycyclohexa-2,4-diene-1-carboxylate dehydrogenase (EC 1.3.1.25); (3S,4R)-3,4-dihydroxycyclohexa-1,5-diene-1,4-dicarboxylate dehydrogenase (EC 1.3.1.53); 4-methylcyclohexa-3,5-diene-1,2-cis-diol-1-carboxylic acid dehydrogenase (EC 1.3.1.67); 1,2-dihydroxy-6-methylcyclohexa-3,5-dienecarboxylate dehydrogenase (EC 1.3.1.68).

Rule bt0056: 1-Carboxy-1,2-dihydroxy-2-hydrobenzenoid -> Catechol derivative.